MNXR186340: reaction in the MetaNetX namespace

Reaction: 7-methylthioheptanonitrile oxide (MNXM1105006) + Flavin (MNXM729101) + H2O (WATER) = (E)-7-(methylsulfanyl)heptanal oxime (MNXM3520) + Reduced flavin (MNXM728242) + O2 (MNXM735438)
Not balanced or not checked.
Compounds:
- 7-methylthioheptanonitrile oxide (MNXM1105006; seedM:cpd23398), C8H17NO2S, charge 0, SMILES CSCCCCCCC[N+](=O)[O-]
- Flavin (MNXM729101; seedM:cpd11630), C12H9N4O2*, charge 0, SMILES [*]N1C2=CC(C)=C(C)C=C2N=C2C(=O)NC(=O)N=C21
- H2O (WATER; mnx:WATER), H2O, charge 0, SMILES [H]O[H]
- (E)-7-(methylsulfanyl)heptanal oxime (MNXM3520; chebi:134683), C8H17NOS, charge 0, SMILES CSCCCCCC/C=N/O
- Reduced flavin (MNXM728242; seedM:cpd21035), C12H11N4O2*, charge 0, SMILES [*]N1C2=CC(C)=C(C)C=C2NC2C(=O)NC(=O)N=C21
- O2 (MNXM735438; chebi:15379), O2, charge 0, SMILES O=O

The same reaction in each source database:
- ModelSEED rxn45509: O2 + 7-Methylthioheptanaldoxime + Reduced flavin = H2O + 2 H+ + Flavin + 7-methylthioheptanonitrile oxide
